Reaction class: C1c-C4a:C1c-*:C1b+O1a-C1b+O4a
KEGG reaction class RC00721 (atom-type changes at the reaction centre, the different atoms and the matched atoms)

## Substrate-product pairs
4-Trimethylammoniobutanal / (3S)-3-Hydroxy-N6,N6,N6-trimethyl-L-lysine
3-Oxopropanoate / 2-Deoxy-5-keto-D-gluconic acid 6-phosphate
L-Aspartate 4-semialdehyde / 2-Amino-4,5-dihydroxy-6-oxo-7-(phosphooxy)heptanoate
Glycolaldehyde / D-Ribulose 1-phosphate
Fluoroacetaldehyde / 4-Fluoro-L-threonine
L-Aspartate 4-semialdehyde / 2-Amino-3,7-dideoxy-D-threo-hept-6-ulosonic acid
Hexadecanal / Sphinganine 1-phosphate
Glycolaldehyde / 7,8-Dihydroneopterin
7,8-Dihydroneopterin 3'-triphosphate / Glycolaldehyde triphosphate
Dihydroneopterin phosphate / Glycolaldehyde phosphate

## Reactions
4-Trimethylammoniobutanal + Glycine <=> (3S)-3-Hydroxy-N6,N6,N6-trimethyl-L-lysine (R03284)
2-Deoxy-5-keto-D-gluconic acid 6-phosphate <=> 3-Oxopropanoate + Glycerone phosphate (R05378)
2-Amino-4,5-dihydroxy-6-oxo-7-(phosphooxy)heptanoate <=> Glycerone phosphate + L-Aspartate 4-semialdehyde (R10673)
D-Ribulose 1-phosphate <=> Glycerone phosphate + Glycolaldehyde (R12696)
L-Threonine + Fluoroacetaldehyde <=> Acetaldehyde + 4-Fluoro-L-threonine (R07247)
L-Aspartate 4-semialdehyde + 6-Deoxy-5-ketofructose 1-phosphate <=> 2-Amino-3,7-dideoxy-D-threo-hept-6-ulosonic acid + Hydroxypyruvaldehyde phosphate (R08568)
Sphinganine 1-phosphate <=> Ethanolamine phosphate + Hexadecanal (R02464)
7,8-Dihydroneopterin + Oxygen <=> 7,8-Dihydroxanthopterin + Formate + Glycolaldehyde (R11037)
7,8-Dihydroneopterin 3'-triphosphate <=> 6-(Hydroxymethyl)-7,8-dihydropterin + Glycolaldehyde triphosphate (R11719)
Dihydroneopterin phosphate <=> 6-(Hydroxymethyl)-7,8-dihydropterin + Glycolaldehyde phosphate (R11718)
7,8-Dihydroneopterin <=> Glycolaldehyde + 6-(Hydroxymethyl)-7,8-dihydropterin (R03504)

## Pathways
Pentose and glucuronate interconversions (rn00040)
Lysine degradation (rn00310)
Phenylalanine, tyrosine and tryptophan biosynthesis (rn00400)
Inositol phosphate metabolism (rn00562)
Glyoxylate and dicarboxylate metabolism (rn00630)
Folate biosynthesis (rn00790)
Biosynthesis of various other secondary metabolites (rn00997)
Metabolic pathways (rn01100)
Biosynthesis of secondary metabolites (rn01110)

## Orthologs
L-fuculose-phosphate aldolase [EC:4.1.2.17] (K01628)
7,8-dihydroneopterin aldolase/epimerase/oxygenase [EC:4.1.2.25 5.1.99.8 1.13.11.81] (K01633)
sphinganine-1-phosphate aldolase [EC:4.1.2.27] (K01634)
ribulose 1-phosphate aldolase [EC:4.1.2.-] (K01636)
6-phospho-5-dehydro-2-deoxy-D-gluconate aldolase [EC:4.1.2.29] (K03339)
dihydroneopterin aldolase [EC:4.1.2.25] (K09739)
dihydroneopterin aldolase / 2-amino-4-hydroxy-6-hydroxymethyldihydropteridine diphosphokinase / dihydropteroate synthase [EC:4.1.2.25 2.7.6.3 2.5.1.15] (K13939)
dihydroneopterin aldolase / 2-amino-4-hydroxy-6-hydroxymethyldihydropteridine diphosphokinase [EC:4.1.2.25 2.7.6.3] (K13940)
fructose-bisphosphate aldolase / 2-amino-3,7-dideoxy-D-threo-hept-6-ulosonate synthase [EC:4.1.2.13 2.2.1.10] (K16306)
2-amino-4,5-dihydroxy-6-oxo-7-(phosphooxy)heptanoate synthase [EC:4.1.2.56] (K18287)
dihydroneopterin triphosphate aldolase (PTPS-III) / 6-pyruvoyltetrahydropterin synthase [EC:4.1.2.60 4.2.3.12] (K22101)
dihydroneopterin phosphate aldolase [EC:4.1.2.59] (K22102)
